# Apbb1ip (amyloid beta precursor protein binding family B member 1 interacting protein)

Organism: Mus musculus
Source: PhosphoSitePlus regulatory sites

Modified sites with a known effect (2):
- Y267 phosphorylation: FLEKEERyAVFKNPQ | function: activity, induced; intracellular localization | process: cell adhesion, induced; signaling pathway regulation | note: induces integrin activation/ integrin signaling pathway | PMID 33275877
- Y427 phosphorylation: AKYGKTLyDNYQRAV | function: activity, induced; intracellular localization | process: cell adhesion, induced; signaling pathway regulation | note: induces integrin activation/ integrin signaling pathway | PMID 33275877

Protein type: Adaptor/scaffold; Motility/polarity/chemotaxis
UniProt: Q8R5A3
